# C2y-C5a:N2x+*-*+O5a:C1a+N1x-C1a+N1b; N2x-N1a:C2y-*:C1y-C1c
KEGG reaction class RC01729 (atom-type changes at the reaction centre, the different atoms and the matched atoms)

## Substrate-product pairs
  Ectoine / N(gamma)-Acetyldiaminobutyrate

## Reactions
  N(gamma)-Acetyldiaminobutyrate <=> H2O + Ectoine (R06979)

## Pathways
  Glycine, serine and threonine metabolism (rn00260)
  Metabolic pathways (rn01100)
  Microbial metabolism in diverse environments (rn01120)

## Orthologs
  L-ectoine synthase [EC:4.2.1.108] (K06720)
